Pregnancy
Organism: Homo sapiens
Source: UniProt tissue, tissue

Members (4):
- HLA-E, LGALS9, LILRB2, RLN2